SynGO synapse annotation of SLC1A7
Organism: Homo sapiens
Type: Gene Ontology causal activity model
Rationale: In the paper the isolation of the EAAT5, an excitatory amino acid transporter is described. In figure 3 the uptake of 3H-L-glutamate and 3H-L-Aspertate are demonstrated in oocytes injected with the EAAT5 mRNA and voltage-clamped at -60 mV. In comparison to controls (uninjected oocytes), the uptake was typically 2- to 10-fold larger. The uptake is sodium- and voltage-dependent. These data indicate that the transporter functions as a glutamate transporter. Table 1 summarizes specificity and kinetic values of the transporter. rule: NAS_MFCC-BP rationale: Protein has "glutamate transmembrane transporter activity" and is localized in the presynaptic membrane (show with high-resolution technique). The inference to term 'neurotransmitter uptake (GO:0001504)' is trivial and non-controversial. Pinf_CC: [Q8JZR4] SynGO ID 790 (PMID:23049999, EM). Experimental description: The isolation of an EAAT subtype from salamander retina whose sequence differed substantially from previously reported mammalian sequences lead us to isolate the human homolog EAAT5.
Gene products: SLC1A7

Annotated activities:
1. activity of SLC1A7 [PMID 9108121]
   part of: neurotransmitter uptake [PMID 9108121]